SURF2 (surfeit 2)
Signalling relations curated in SPIKE. Organism: Homo sapiens.

Interacts with: B4GALT3 (IP) [PMID 16169070]; PLAUR (IP) [PMID 16169070]